RHEA:75315: D-serine(out) + chloride(out) + 2 Na(+)(out) = D-serine(in) + chloride(in) + 2 Na(+)(in)

Left side:
- D-serine [D-serine zwitterion] (outside): CHEBI:35247; formula C3H7NO3, charge 0; SMILES [NH3+][C@H](CO)C(=O)[O-]
- chloride (outside): CHEBI:17996; formula Cl, charge -1; SMILES [Cl-]
- 2 x Na(+) [sodium(1+)] (outside): CHEBI:29101; formula Na, charge 1; SMILES [Na+]
Right side:
- D-serine [D-serine zwitterion] (inside): CHEBI:35247; formula C3H7NO3, charge 0; SMILES [NH3+][C@H](CO)C(=O)[O-]
- chloride (inside): CHEBI:17996; formula Cl, charge -1; SMILES [Cl-]
- 2 x Na(+) [sodium(1+)] (inside): CHEBI:29101; formula Na, charge 1; SMILES [Na+]
Reaction SMILES (left to right): [NH3+][C@H](CO)C(=O)[O-].[Cl-].[Na+].[Na+]>>[NH3+][C@H](CO)C(=O)[O-].[Cl-].[Na+].[Na+]
Status: approved, transport across a membrane, chemically balanced.

Literature: PMID:11846403
